Pathway figure: Vascular endothelial growth factor (VEGF) pathway
Paper: Lasting Controversy on Ranibizumab and Bevacizumab. Lihui Zou, et al. Theranostics. 2011;1:395-402. PMC3248643, F1
Candidate Homo sapiens genes, from OCR of the figure and alias matching: FGF14, FGF11, FGF13, FGF19, FGF12, FGF16, VEGFB, FGF9, FGF17, PGF, FGF23, KDR, FGF10, VEGFA, FGF1, FGF7, VEGFC, VEGFD, FGF18, NOS3, FGF5, FGF8, FGF4, FGF21, FGF22, FGF6, FGF3, FGF20, FGF2

Caption: Schematic of vascular endothelial growth factor (VEGF) pathway. VEGFR2 is the main signal transducing VEGF receptor for angiogenesis and mitogenesis of endothelial cells. In endothelial cells, the VEGF signal system can adjust the vascular permeability through eNOS. However, the developing vasculature also requires other signaling pathways, including the FGF and the ICAMs/VCAMs/MMPs, and so on.
